A compound

[Properties]
  Formula: C18H15ClO7
  Exact mass: 378.0506
  Mol weight: 378.76

[Classification]
  Lipids > PK  Polyketides > PK12 Flavonoids > PK1211 Flavones and Flavonols

Name of this compound: Chlorflavonin
KEGG compound C10027

[Cross-references]
  CAS: 23363-64-6
  PubChem: 12213
  LIPIDMAPS: LMPK12113075
  KNApSAcK: C00001026
  NIKKAJI: J16.761D
